Organism: Paenarthrobacter aurescens (strain TC1)

Sub-pathway: UDP from UMP (UMPK route)
Step 1 of 1: Uridylate kinase, gene pyrH (AAur_1505), UniProt A1R4W1, EC 2.7.4.22
  UMP + ATP = UDP + ADP [RHEA:24400]
  Regulation: Inhibited by UTP.
  Location: Cytoplasm
  Evidence for the pathway: by sequence model

Pathway: CTP biosynthesis via de novo pathway (pyrimidine metabolism) in Paenarthrobacter aurescens (strain TC1).
